Pathway figure: The cyclin D–CDK4/6 complex
Paper: Selective inhibition of CDK4/6: A safe and effective strategy for developing anticancer drugs. Kai Yuan, et al. Acta Pharm Sin B. 2021 Jan;11(1):30-54. PMC7838032, Figure 3
Candidate Homo sapiens genes, from OCR of the figure and alias matching: ATR, ATM, GSK3B, CDK6, CDK4, CDK2

Caption: Regulation of the cyclin D–CDK4/6 complex. The cyclin D–CDK4/6 complex can be activated by the JAK–STATs, PI3K–AKT, and RAS–RAF–ERK signaling pathways and can be inhibited by P16INK4A. Additionally, the inactivation of CDKs can be mediated by the P53 signaling pathway via P21CIP1.
